Reaction class: C1y-C1y:C5x+*-*+O7x:C1a+C1x-C1a+C1x; C5x-C7x:C1y+*-*+O7x:C1x+O5x-C1x+O6a
KEGG reaction class RC01503 (atom-type changes at the reaction centre, the different atoms and the matched atoms)

## Substrate-product pairs
  (1R,4R)-Dihydrocarvone / (4R,7R)-4-Isopropenyl-7-methyl-2-oxo-oxepanone
  (1R,4S)-Iso-dihydrocarvone / (4S,7R)-4-Isopropenyl-7-methyl-2-oxo-oxepanone

## Reactions
  (1R,4R)-Dihydrocarvone + NADPH + Oxygen + H+ <=> (4R,7R)-4-Isopropenyl-7-methyl-2-oxo-oxepanone + NADP+ + H2O (R06386)
  (1R,4S)-Iso-dihydrocarvone + NADPH + Oxygen + H+ <=> (4S,7R)-4-Isopropenyl-7-methyl-2-oxo-oxepanone + NADP+ + H2O (R06387)

## Pathways
  Limonene degradation (rn00903)
  Microbial metabolism in diverse environments (rn01120)
  Degradation of aromatic compounds (rn01220)
